RHEA:28494: respiratory dimethylsulfoxide reductase

Enzyme classification: EC 1.8.5.3, respiratory dimethylsulfoxide reductase
Equation: dimethyl sulfide + a menaquinone + H2O = dimethyl sulfoxide + a menaquinol
Left side:
- dimethyl sulfide: CHEBI:17437; formula C2H6S, charge 0; SMILES CSC
- a menaquinone: POLYMER:9537; formula C11H8O2(C5H8)n, charge (0)(0)n; polymer of CHEBI:16374
- H2O [water]: CHEBI:15377; formula H2O, charge 0; SMILES O
Right side:
- dimethyl sulfoxide: CHEBI:28262; formula C2H6OS, charge 0; SMILES CS(C)=O
- a menaquinol: POLYMER:9539; formula C11H10O2(C5H8)n, charge (0)(0)n; polymer of CHEBI:18151
Status: approved, chemically balanced.
Gene Ontology function: GO:0009389 dimethyl sulfoxide reductase activity
Cross-references: EcoCyc DIMESULFREDUCT-RXN; MetaCyc DIMESULFREDUCT-RXN

Enzymes curated in Swiss-Prot (5 proteins, 5 organisms):
- Cereibacter sphaeroides (Rhodobacter sphaeroides): dmsA, Dimethyl sulfoxide/trimethylamine N-oxide reductase (Q57366)
- Escherichia coli (strain K12): dmsA, Dimethyl sulfoxide reductase DmsA (P18775)
- Haemophilus influenzae (strain ATCC 51907 / DSM 11121 / KW20 / Rd): dmsA, Dimethyl sulfoxide reductase DmsA (P45004)
- Halobacterium salinarum (strain ATCC 700922 / JCM 11081 / NRC-1) (Halobacterium halobium): dmsA, Putative dimethyl sulfoxide reductase catalytic subunit A (Q9HR74)
- Rhodobacter capsulatus (Rhodopseudomonas capsulata): dorA, Dimethyl sulfoxide/trimethylamine N-oxide reductase (Q52675)

Literature: PMID:10224050, PMID:8969520
